Left side:
- paromamine [paromamine(3+)]: CHEBI:65015; formula C12H28N3O7, charge 3; SMILES [NH3+][C@H]1[C@@H](O[C@H]2[C@H](O)[C@@H](O)[C@H]([NH3+])C[C@@H]2[NH3+])O[C@H](CO)[C@@H](O)[C@@H]1O
- UDP-alpha-D-glucose [UDP-α-D-glucose(2−)]: CHEBI:58885; formula C15H22N2O17P2, charge -2; SMILES O=c1ccn([C@@H]2O[C@H](COP(=O)([O-])OP(=O)([O-])O[C@H]3O[C@H](CO)[C@@H](O)[C@H](O)[C@H]3O)[C@@H](O)[C@H]2O)c(=O)[nH]1
Right side:
- 3''-deamino-3''-hydroxykanamycin C [3''-deamino-3''-hydroxykanamycin C(3+)]: CHEBI:72945; formula C18H38N3O12, charge 3; SMILES [NH3+][C@H]1[C@@H](O[C@H]2[C@H](O)[C@@H](O[C@H]3O[C@H](CO)[C@@H](O)[C@H](O)[C@H]3O)[C@H]([NH3+])C[C@@H]2[NH3+])O[C@H](CO)[C@@H](O)[C@@H]1O
- UDP [UDP(3−)]: CHEBI:58223; formula C9H11N2O12P2, charge -3; SMILES O=c1ccn([C@@H]2O[C@H](COP(=O)([O-])OP(=O)([O-])[O-])[C@@H](O)[C@H]2O)c(=O)[nH]1
- H(+) [hydron]: CHEBI:15378; formula H, charge 1; SMILES [H+]
Reaction SMILES (left to right): [NH3+][C@H]1[C@@H](O[C@H]2[C@H](O)[C@@H](O)[C@H]([NH3+])C[C@@H]2[NH3+])O[C@H](CO)[C@@H](O)[C@@H]1O.O=C1C=CN([C@@H]2O[C@H](COP(=O)([O-])OP(=O)([O-])O[C@H]3O[C@H](CO)[C@@H](O)[C@H](O)[C@H]3O)[C@@H](O)[C@H]2O)C(=O)N1>>[NH3+][C@H]1[C@@H](O[C@H]2[C@H](O)[C@@H](O[C@H]3O[C@H](CO)[C@@H](O)[C@H](O)[C@H]3O)[C@H]([NH3+])C[C@@H]2[NH3+])O[C@H](CO)[C@@H](O)[C@@H]1O.O=C1C=CN([C@@H]2O[C@H](COP(=O)([O-])OP(=O)([O-])[O-])[C@@H](O)[C@H]2O)C(=O)N1.[H+]
Status: approved, chemically balanced.

Literature: PMID:21983602

These participants make up RHEA:35927: paromamine + UDP-alpha-D-glucose = 3''-deamino-3''-hydroxykanamycin C + UDP + H(+)
Cross-references: MetaCyc RXN-13164
